Synthesis of dolichyl-phosphate

Organism: Homo sapiens
Source: Reactome R-HSA-446199; GO: dolichyl monophosphate biosynthetic process (GO:0043048)

Part of: Synthesis of substrates in N-glycan biosythesis

Dolichol is a polyisoprenol lipid comprised of five-carbon isoprene units linked linearly in a head-to-tail fashion. Almost all eukaryotic membranes contain dolichol and its phosphorylated form is used in the N-glycosylation of proteins where it is used as an anchor for the N-glycan sugar to the ER membrane, and as an initiation point for the synthesis. Dolichol biosynthesis occurs on the cytoplasmic face of the ER membrane, which is where N-glycosylation occurs too, so is perfectly placed to serve as a substrate for this process. Dolichyl phosphate can be obtained either from direct phosphorylation of dolichol, formed in a series of reactions from mevalonate 5-pyrophosphate, or a salvage reaction by de-phosphorylation of dolichyl diphosphate, released at the end of N-glycan biosynthesis (Cantagrel & Lefeber 2011).
PMID: 21384228

Steps, following the curated links (steps without a link are placed after those that make their inputs):

Step 1: MVD decarboxylates MVA5PP to IPPP
Mevalonate pyrophosphate decarboxylase (MPD) decarboxylates mevalonate-5-pyrophosphate (MVA5PP) into isopentenyl pyrophosphate (IPPP) while hydrolysing ATP to ADP and orthophosphate (Toth & Huwyler 1996).
ATP + MVA5PP -> ADP + Pi + IPPP
Compartment: cytosol
Enzyme or catalyst: MVD dimer, diphosphomevalonate decarboxylase activity (EC 4.1.1.33)
Where:
  MVA5PP = (R)-5-diphosphonatomevalonate(4-)
  IPPP = isopentenyl diphosphate(3-)
  MVD dimer = complex of 2 MVD
PMID: 8626466
Follows, from another pathway: Mevalonate-5-phosphate is further phosphorylated (in Lanosterol biosynthesis)
Leads to: step 2
Leads on, in another pathway, to: FDPS dimer transfers IPPP to DMAPP (in Lanosterol biosynthesis); GGPS1 hexamer transfers IPPP to DMAPP (in Lanosterol biosynthesis); GGPS1 hexamer transfers IPPP to GPP (in Lanosterol biosynthesis); isopentenyl diphosphate => dimethylallyl diphosphate (in Lanosterol biosynthesis); FDPS dimer transfers IPPP to GPP (in Lanosterol biosynthesis)

Step 2: DHDDS:NUS1 elongates E,E-FPP with (n)IPPP to form pPPP
The ER membrane-associated enzyme dehydrodolichyl diphosphate synthase (DHDDS) mediates the sequential head-to-tail cis addition of multiple isopentyl pyrophosphate (IPP) molecules to farnesyl pyrophosphate (E,E-FPP) to produce polyprenol pyrophosphate (pPPP) (Shridas et al. 2003). Dolichol in humans contain homologues ranging from 17-23 isoprene units, the most common homologues contain 19 or 20 isoprene units (Freeman et al. 1980). Dehydrodolichyl diphosphate syntase complex subunit NUS1 (NUS1, aka Nogo-B receptor NgBR) interacts with DHDDS, enhancing its stability and promoting Dol-P production (Harrison et al. 2011).
Defects in DHDDS cause retinitis pigmentosa 59 (RP59; MIM:613861), a pigment retinopathy, characterised by retinal pigment deposits (visible on fundus examination) and primary loss of rod photoreceptors followed by secondary loss of cone photoreceptors. Sufferers typically have night vision blindness and loss of mid to peripheral vision. As the condition progresses, they lose far peripheral vision and eventually central vision (Zuchner et al. 2011).
E,E-FPP [cytosol] + 20 IPPP [cytosol] -> pPPP [cytoplasmic side of endoplasmic reticulum membrane] + 20 PPi [cytosol]
Enzyme or catalyst: DHDDS:NUS1 [endoplasmic reticulum membrane], transferase activity, transferring alkyl or aryl (other than methyl) groups (EC 2.5, 2.5.1)
Where:
  E,E-FPP = 2-trans,6-trans-farnesyl diphosphate(3-)
  pPPP = ditrans,polycis-polyprenyl diphosphate(3-)
  DHDDS:NUS1 = complex of DHDDS, NUS1
PMID: 14652022, 21295283, 7374371, 21572394
Leads to: step 3

Step 3: Unknown pPPP phosphatase dephosphorylates pPPP to pPNOL
In mammals, polyprenol pyrophosphate (pPPP) requires dephosphorylation to polyprenol (pPNOL), which can then be reduced. Although pPPP phosphatase activity has been reported (Wolf et al. 1991), no human enzyme with this activity has yet been identified (Schenk et al. 2001). A budding yeast enzyme capable of hydrolyzing pPPP to pPNOL has been described (Faulkner et al. 1999) and two orthologous human proteins, PLPP4 and PLPP5, have been identified. These orthologs, however, have not been shown to have pyrophosphatase activity (Takeuchi et al. 2007) and thus are not annotated as enablers of this reaction.
pPPP [cytoplasmic side of endoplasmic reticulum membrane] + H2O [cytosol] -> pPNOL [cytoplasmic side of endoplasmic reticulum membrane] + PPi [cytosol]
Enzyme or catalyst: pPPP phosphatase [endoplasmic reticulum membrane], phosphatase activity (EC 3.1.3)
Where:
  pPNOL = ditrans,polycis-polyprenol
PMID: 11425794, 10329682, 1668143, 17590538
Leads to: step 4

Step 4: DHRSX oxidizes polyprenol to polyprenal
DHRSX (Polyprenol dehydrogenase) catalyzes the oxidation of polyprenol (pPNOL) to polyprenal (pPNAL) coupled to the reduction of NAD+ to NADH + H+. Oxidoreductase reactions are reversible, and their direction is largely determined by the ratio of the reduced to the oxidized cofactor. In cells, the ratio of NAD+ to NADH is >100:1, while the ratio of NADP+ to NADPH is <1:10. DHRSX uses NAD and NADP with comparable efficiencies, so it is plausible that high cellular concentrations of NAD+ can drive DHRSX-catalyzed oxidation of polyprenol to polyprenal and high concentrations of NADPH can simultaneously drive DHRSX-catalyzed reductions of polyprenal and dolichal (Wilson et al. 2024).
The majority of DHRSX in cells expressing a FLAG-tagged construct is associated with lipid droplets and only a minor fraction is associated with the ER membrane (Wilson et al. 2024). Given the hydrophobic nature of the ER-associated substrate, however, the ER-localized form of the enzyme is annotated as the catalyst of this reaction.
pPNOL [cytoplasmic side of endoplasmic reticulum membrane] + NAD [cytosol] -> pNAL [cytoplasmic side of endoplasmic reticulum membrane] + NADH [cytosol] + H+ [cytosol]
Enzyme or catalyst: DHRSX [endoplasmic reticulum membrane], polyprenol dehydrogenase (NAD+) activity
Where:
  pNAL = di-trans,poly-cis-polyprenal
PMID: 38821050
Leads to: step 5

Step 5: SRD5A3 reduces polyprenal to dolichal
SRD5A3 (Polyprenal reductase) associated with the cytoplasmic face of the ER membrane, catalyzes the reduction of polyprenal (pPNAL) to dolichal (DCHAL) coupled to the oxidation of NADPH + H+ to NADP+ (Wilson et al. 2024).
Defects in SRD5A3 cause congenital disorder of glycosylation 1q (SRD5A3-CDG, CDG1Q; MIM:612379), a neurodevelopmental disorder characterised by under-glycosylated serum glycoproteins resulting in nervous system development, psychomotor retardation, hypotonia, coagulation disorders and immunodeficiency (Cantagrel et al. 2010, Kasapkara et al. 2012). Defects in SRD5A3 can also cause Kahrizi syndrome (KHRZ; MIM:612713), a neurodevelopmental disorder characterised by mental retardation, cataracts, coloboma, kyphosis, and coarse facial features (Kahrizi et al. 2011).
NADPH [cytosol] + pNAL [cytoplasmic side of endoplasmic reticulum membrane] + H+ [cytosol] -> NADP+ [cytosol] + DCHAL [cytoplasmic side of endoplasmic reticulum membrane]
Enzyme or catalyst: SRD5A3 [endoplasmic reticulum membrane], polyprenal reductase activity (EC 1.3.1.94)
Where:
  DCHAL = di-trans,poly-cis-dolichal
PMID: 38821050, 22240719, 20700148, 20637498
Leads to: step 6

Step 6: DHRSX reduces dolichal to dolichol
DHRSX (Polyprenol dehydrogenase) catalyzes the reduction of dolichal (DCHAL) to dolichol (DCHOL) coupled to the oxidation of NADPH + H+ to NADP+. Oxidoreductase reactions are reversible, and their direction is largely determined by the ratio of the reduced to the oxidized cofactor. In cells, the ratio of NAD+ to NADH is >100:1, while the ratio of NADP+ to NADPH is <1:10. DHRSX uses NAD and NADP with comparable efficiencies, so it is plausible that high cellular concentrations of NAD+ can drive DHRSX-catalyzed oxidation of polyprenol to polyprenal and high concentrations of NADPH can simultaneously drive DHRSX-catalyzed reductions of polyprenal and dolichal (Wilson et al. 2024).
The majority of DHRSX in cells expressing a FLAG-tagged construct is associated with lipid droplets and only a minor fraction is associated with the ER membrane (Wilson et al. 2024). Given the hydrophobic nature of the ER-associated substrate, however, the ER-localized form of the enzyme is annotated as the catalyst of this reaction.
NADPH [cytosol] + H+ [cytosol] + DCHAL [cytoplasmic side of endoplasmic reticulum membrane] -> DCHOL [cytoplasmic side of endoplasmic reticulum membrane] + NADP+ [cytosol]
Enzyme or catalyst: DHRSX [endoplasmic reticulum membrane], alcohol dehydrogenase (NADP+) activity (EC 1.1.1.2)
Where:
  DCHOL = dolichol
PMID: 38821050
Leads to: step 7

Step 7: DOLK phosphorylates DCHOL to DOLP
Dolichol kinase (DOLK, TMEM15) mediates the phosphorylation of dolichol (DCHOL) to form dolichyl phosphate (DOLP) in the ER membrane (Fernandez et al. 2002). Defects in DOLK cause congenital disorder of glycosylation type 1M (CDG1M aka dolichol kinase deficiency; MIM:610768), a severe multisystem disorder characterised by under-glycosylated serum glycoproteins which results in nervous system under-development, psychomotor retardation, dysmorphic features, hypotonia, coagulation disorders, and immunodeficiency. Death occurs in early life (Kranz et al. 2007).
CTP [cytosol] + DCHOL [cytoplasmic side of endoplasmic reticulum membrane] -> DOLP [cytoplasmic side of endoplasmic reticulum membrane] + CDP [cytosol] + H+ [cytosol]
Enzyme or catalyst: DOLK [endoplasmic reticulum membrane], dolichol kinase activity (EC 2.7.1.108)
Where:
  DOLP = dolichyl phosphate(2-)
PMID: 17273964, 12213788
Leads on, in another pathway, to: Addition of N-acetyl-D-glucosamine to Dolichyl phosphate (in Biosynthesis of the N-glycan precursor (dolichol lipid-linked oligosaccharide, LLO) and transfer to a nascent protein)

Step 8: DOLPP1 dephosphorylates DOLDP to DOLP
In the last step of the N-glycan precursor biosynthesis pathway, the mature N-glycan (Glc3Man9GlcNAc2) is removed from the dolichyl diphosphate (DOLDP) molecule upon which it has been synthesized and attached to a nascent protein. The released DOLDP molecule is de-phosphorylated by dolichyl diphosphatase 1 (DOLPP1) to dolichyl phosphate (DOLP). DOLP is thus salvaged and be used as substrate for the synthesis of another N-glycan oligosaccharide (Wedgwood & Strominger 1980).
H2O [cytosol] + DOLDP [cytoplasmic side of endoplasmic reticulum membrane] -> Pi [cytosol] + DOLP [cytoplasmic side of endoplasmic reticulum membrane] + H+ [cytosol]
Enzyme or catalyst: DOLPP1 [endoplasmic reticulum membrane], dolichyldiphosphatase activity (EC 3.6.1.43)
Where:
  DOLDP = dolichyl diphosphate(3-)
PMID: 6243292
Leads on, in another pathway, to: Addition of N-acetyl-D-glucosamine to Dolichyl phosphate (in Biosynthesis of the N-glycan precursor (dolichol lipid-linked oligosaccharide, LLO) and transfer to a nascent protein)

Members (7): DHDDS, DHRSX, DOLK, DOLPP1, MVD, NUS1, SRD5A3